Reaction: CO2 + 5-Hydroxykynurenamine <-> 5-Hydroxykynurenine (SABIO-RK)
Pathways: Metabolic pathways; Tryptophan metabolism
KEGG Reaction: R04909